Pathway: sucrose metabolism
Organism: Escherichia coli

Class: Glycan biosynthesis

Member: Sucrose-6-phosphate hydrolase, gene cscA, UniProt P40714, EC 3.2.1.26
  Hydrolysis of terminal non-reducing beta-D-fructofuranoside residues in beta-D-fructofuranosides.
  Location: Cytoplasm
  Function: Enables the bacterium to metabolize sucrose as a sole carbon source.
Member: Sucrose permease, gene cscB, UniProt P30000
  Location: Cell inner membrane; Multi-pass membrane protein
  Function: Responsible for transport of sucrose into the cell, with the concomitant import of a proton (symport system) (PubMed:22106930, PubMed:7535526). Can also transport maltose, fructose or lactulose, but not glucose, lactose or melibiose (PubMed:19294451, PubMed:22106930, PubMed:7535526). The substrate specificity is directed toward the fructofuranosyl moiety of the substrate (PubMed:22106930).
